SEC53 (SGD:S000001849)
Organism: Saccharomyces cerevisiae S288C
Type: Gene Ontology causal activity model

Annotated activities:
- SEC53 has phosphomannomutase activity [PMID 3288631]
Other statements:
- SEC53 (located in cytoplasmic stress granule) [PMID 26777405]
- SEC53 (located in cytosol) [PMID 3905826]